A KEGG ortholog group

[Functional classification]
  KEGG Orthology (KO) > Brite Hierarchies > Protein families: genetic information processing > Membrane trafficking
  Membrane trafficking > Others > MARVEL domain-containing proteins

This ortholog is CKLF-like MARVEL transmembrane domain-containing protein 5.
KEGG ortholog K28043
Symbol: CMTM5

[Genes in model organisms]
  Homo sapiens (human): CMTM5
  Mus musculus (house mouse): Cmtm5
  Rattus norvegicus (rat): Cmtm5

[Cross-references]
  TC: 1.A.64.5.8

[References]
  Li L et al. CMTM5 inhibits the development of prostate cancer via the EGFR/PI3K/AKT signaling pathway. Mol Med Rep 25:17 (2022) PMID:34791506
